3,3'-dipropyl-2,2'-thiadicarbocyanine
organism not stated, Comparative Toxicogenomics Database, MeSH C012944

Effects on cell and tissue processes:
- 3,3'-dipropyl-2,2'-thiadicarbocyanine results in decreased aerobic respiration, in Thymocytes (PMID 4033446)
